Organism: Homo sapiens
Source: CORUM
Cell line: HEK293T cells
Purification: bioluminescence resonance energy transfer; coimmunoprecipitation
Reference: PMID 28827538

Subunits (2):
- GPR62 (G protein-coupled receptor 62): G-protein coupled receptor 62
- MTNR1B (melatonin receptor 1B): Melatonin receptor type 1B

Complex: GPR62-MTNR1B complex
GPR61, GPR62 and GPR135 do not bind [3H]-melatonin nor 2-[125I]iodomelatonin and do not respond to melatonin in several signaling assays. In contrast, the three receptors show extensive spontaneous ligand-independent activities on the cAMP, inositol phosphate and beta-arrestin pathways with distinct pathway-specific profiles. Spontaneous beta-arrestin recruitment internalizes all three GPRs in the endosomal compartment. Co-expression of the melatonin binding MT2 receptor with GPR61, GPR62 or GPR135 has several consequences such as (i) the formation of receptor heteromers, (ii) the inhibition of melatonin-induced beta-arrestin2 recruitment to MT2 and (iii) the decrease of elevated cAMP levels upon melatonin stimulation in cells expressing spontaneously active GPR61 and GPR62. Collectively, these data show that GPR61, GPR62 and GPR135 are unable to bind melatonin, but show a reciprocal regulatory interaction with MT2 receptors (PMID: 28827538).
Synonyms: GPR62-MT2 complex
Functions: G protein-coupled receptor signaling pathway; melatonin receptor activity; negative regulation of cAMP-mediated signaling; arrestin family protein binding
